Prephenate biosynthesis in Neisseria gonorrhoeae (strain ATCC 700825 / FA 1090)

Class: Metabolic intermediate biosynthesis

Sub-pathway: prephenate from chorismate
Step 1 of 1: Bifunctional chorismate mutase/prephenate dehydratase, gene pheA (NGO_1510), UniProt Q9ZHY3, EC 5.4.99.5, 4.2.1.51
  chorismate = prephenate [RHEA:13897]
  prephenate + H(+) = 3-phenylpyruvate + CO2 + H2O [RHEA:21648]
  Location: Cytoplasm
  Function: Catalyzes the Claisen rearrangement of chorismate to prephenate and the decarboxylation/dehydration of prephenate to phenylpyruvate.
  Evidence for the pathway: by similarity
